# sirohydrochlorin cobaltochelatase
KEGG ortholog K02190
Symbol: cbiK
EC: 4.99.1.3

Reactions catalysed:
* Sirohydrochlorin + Cobalt ion <=> Cobalt-sirohydrochlorin + 2 H+ (R05807)

Pathways:
* Porphyrin metabolism (map00860)
* Metabolic pathways (map01100)
* Biosynthesis of cofactors (map01240)

Modules:
* Cobalamin biosynthesis, anaerobic, uroporphyrinogen III => sirohydrochlorin => cobyrinate a,c-diamide (M00924)

Functional classification:
* Enzymes > 4. Lyases > 4.99  Other lyases > 4.99.1  Sole sub-subclass for lyases that do not belong in the other subclasses > 4.99.1.3  sirohydrochlorin cobaltochelatase

Cross-references:
* COG: COG4822
* GO: 0016852

References:
* Roth JR et al. Characterization of the cobalamin (vitamin B12) biosynthetic genes of Salmonella typhimurium. J Bacteriol 175:3303-16 (1993) PMID:8501034
* Schubert HL et al. Common chelatase design in the branched tetrapyrrole pathways of heme and anaerobic cobalamin synthesis. Biochemistry 38:10660-9 (1999) doi:10.1021/bi9906773
